Organism: Homo sapiens
Source: DisGeNet, disease

Members (16):
1. ACTA2, AGT, COMT, CTH, DES, DLK1, GLUD1, IGF1R, IGF2, MMP2, NOS3, ORC1, RBP1, REN, SAMD9, SOD1

Category: Fetal Growth Retardation